Candidate Homo sapiens genes, from OCR of the figure and alias matching: RAC1, RHO, AKT1, PI3

Caption: In vitro and animal studies have shown that statins exert antineoplastic effects through both HMG-CoA reductase-dependent and HMG-CoA reductase-independent pathways. The primary mechanism of action of statins on cholesterol reduction is by competitive inhibition of HMG-CoA reductase, the rate limiting step in cholesterol biosynthesis, blocking the conversion of HMG-CoA into mevalonate. Consequently, statins can inhibit several of the downstream products of the mevalonate pathway including the generation of isoprenoids. This prevents post-translational prenylation of small signaling G-proteins of the Ras/Rho/Rac superfamily, which are important mediators of cell growth, differentiation and survival. They also exert pro-apoptotic effects through regulation of Rho and RAF-mitogen activated protein kinase 1-extracellular regulated kinase (MEK-ERK) pathway through a HMG-CoA reductase dependent mechanism, by activating caspases and decreasing Bcl-2., Statins inhibit the activation of the proteosome pathway, limiting the breakdown of cyclin-dependent kinase inhibitors p21 and p27, thus allowing these molecules to exert their growth-inhibitory effects. In addition, they also exert an anti-inflammatory and immunomodulatory effects, modifying the cell adhesion cascade through both HMG-CoA reductase-dependent and HMG-CoA reductase-independent effects.
Paper: Statins Are Associated with Reduced Risk of Esophageal Cancer, Particularly in Patients with Barrett’s Esophagus: A Systematic Review and Meta-Analysis. Siddharth Singh, et al. Clin Gastroenterol Hepatol. ;11(6):620-629. PMC3660516, F4
Pathway figure: Statins Are Associated with Reduced Risk of Esophageal Cancer, Particularly in Patients with Barrett’s Esophagus: A Systematic Review and Meta-Analysis
